# unspecific peroxygenase
EC 1.11.2.1
Class: Oxidoreductases > Acting on a peroxide as acceptor > Peroxygenases
Systematic name: substrate:hydrogen-peroxide oxidoreductase (RH-hydroxylating or -epoxidising)
Also called: aromatic peroxygenase; mushroom peroxygenase; haloperoxidase-peroxygenase; Agrocybe aegerita peroxidase

Reaction
* RH + H2O2 = ROH + H2O

Reactions in KEGG
* Alkane + Hydrogen peroxide <=> ROH + H2O (R09507)

Substrates
* RH; H2O2

Products
* ROH; H2O

Comment
* A heme-thiolate protein (P-450). Enzymes of this type include glycoproteins secreted by agaric basidiomycetes. They catalyse the insertion of an oxygen atom from H2O2 into a wide variety of substrates, including aromatic rings such as naphthalene, toluene, phenanthrene, pyrene and p-nitrophenol, recalcitrant heterocycles such as pyridine, dibenzofuran, various ethers (resulting in O-dealkylation) and alkanes such as propane, hexane and cyclohexane. Reactions catalysed include hydroxylation, epoxidation, N-oxidation, sulfooxidation, O- and N-dealkylation, bromination and one-electron oxidations. They have little or no activity toward chloride. Mechanistically, the catalytic cycle of unspecific (mono)-peroxygenases combines elements of the "shunt" pathway of cytochrome P-450s (a side activity that utilizes a peroxide in place of dioxygen and NAD[P]H) and the classic heme peroxidase cycle.

Orthologs
* unspecific peroxygenase (APO1, K21820)

History
* EC 1.11.2.1 created 2011

References
* Ullrich R et al. Novel haloperoxidase from the agaric basidiomycete Agrocybe aegerita oxidizes aryl alcohols and aldehydes. Appl Environ Microbiol 70:4575-81 (2004) PMID:15294788
* Ullrich R and Hofrichter M. The haloperoxidase of the agaric fungus Agrocybe aegerita hydroxylates toluene and naphthalene. FEBS Lett 579:6247-50 (2005) PMID:16253244
* Anh DH et al. The coprophilous mushroom Coprinus radians secretes a haloperoxidase that catalyzes aromatic peroxygenation. Appl Environ Microbiol 73:5477-85 (2007) PMID:17601809
* Ullrich R et al. Pyridine as novel substrate for regioselective oxygenation with aromatic peroxygenase from Agrocybe aegerita. FEBS Lett 582:4100-6 (2008) PMID:19022254
* Aranda E et al. Conversion of dibenzothiophene by the mushrooms Agrocybe aegerita and Coprinellus radians and their extracellular peroxygenases. Appl Microbiol Biotechnol 82:1057-66 (2009) PMID:19039585
* Kinne M et al. Regioselective preparation of 5-hydroxypropranolol and 4'-hydroxydiclofenac with  a fungal peroxygenase. Bioorg Med Chem Lett 19:3085-7 (2009) PMID:19394224
* Kluge M et al. Hydroxylation of naphthalene by aromatic peroxygenase from Agrocybe aegerita proceeds via oxygen transfer from H2O2 and intermediary epoxidation. Appl Microbiol Biotechnol 81:1071-6 (2009) PMID:18815784
* Kinne M et al. Oxidative cleavage of diverse ethers by an extracellular fungal peroxygenase. J Biol Chem 284:29343-9 (2009) PMID:19713216
* Pecyna MJ et al. Molecular characterization of aromatic peroxygenase from Agrocybe aegerita. Appl Microbiol Biotechnol 84:885-97 (2009) PMID:19434406
